Reaction: Reduced thioredoxin + 3'-Phosphoadenylyl sulfate <-> H+ + Oxidized thioredoxin + Adenosine 3',5'-bisphosphate + Sulfite (SABIO-RK)